camk2g2 (ZFIN:ZDB-GENE-070323-2)
Organism: Danio rerio
Type: Gene Ontology causal activity model

Annotated activities:
- camk2g2 acts causally upstream of or within response to hypoxia [mutant phenotype: PMID 25840431]